Organism: Mus musculus

Receptors in cell-cell communication lists:
Itga3 (Integrin alpha-3): listed by Cain 2020, ConnectomeDB2025, LIANA mouse consensus, Skelly 2018; inferred from the human pair; PMID 12887919, 16326706
Itgb1 (Integrin beta-1): listed by Cain 2020, ConnectomeDB2025, LIANA mouse consensus, Skelly 2018; inferred from the human pair; PMID 12887919, 16326706
Mmp14 (Matrix metalloproteinase-14): listed by ConnectomeDB2025, Ding 2016; inferred from the human pair; PMID 18055817
Mmp2 (72 kDa type IV collagenase): listed by ConnectomeDB2025, Ding 2016; inferred from the human pair; PMID 12755684, 14631378
Cd44 (CD44 antigen): listed by LIANA mouse consensus
NONE: listed by Yuzwa 2016

Ligand: Timp2
Protein name: Metalloproteinase inhibitor 2